Reactions and enzymes of one metabolic pathway
1. L-galactonate + NAD+ = D-tagaturonate + NADH + H+
   enzyme: L-galactonate 5-dehydrogenase (NAD+) (EC 1.1.1.414) [Escherichia coli K-12 lgoD]
   note: natural substrates
   ids: MetaCyc RXN0-5229; BRENDA BR52085
Gene names in square brackets are Swiss-Prot proteins with that EC number.

Pathway: L-galactonate degradation (MetaCyc pathway; reactions matched in BKMS-react)